Blood Glucose (part 6 of 11)
Rattus norvegicus, Comparative Toxicogenomics Database, MeSH D001786

- [[[Oxygen deficiency co-treated with Blood Glucose deficiency] co-treated with [Oxygen co-treated with Blood Glucose]] co-treated with Hemin] affects the localization of NFE2L2 protein (PMID 26747958)
- [[Oxygen deficiency co-treated with Blood Glucose deficiency] co-treated with [Oxygen co-treated with Blood Glucose]] results in increased expression of and affects the localization of NFE2L2 protein (PMID 34351043)
- [Oxygen deficiency co-treated with Blood Glucose deficiency] results in increased expression of NFE2L2 protein (PMID 35191607)
- PHLDA3 protein inhibits the reaction [[[Oxygen deficiency co-treated with Blood Glucose deficiency] co-treated with [Oxygen co-treated with Blood Glucose]] results in increased expression of and affects the localization of NFE2L2 protein] (PMID 34351043)
- cardamonin inhibits the reaction [[Oxygen deficiency co-treated with Blood Glucose deficiency] results in increased expression of NFKB1 protein] (PMID 28966130)
- [Oxygen deficiency co-treated with Blood Glucose deficiency] results in increased expression of NFKB1 protein (PMID 28966130)
- [Blood Glucose deficiency co-treated with Oxygen deficiency] results in increased phosphorylation of NFKBIA protein (PMID 29560022)
- HU 308 inhibits the reaction [[Blood Glucose deficiency co-treated with Oxygen deficiency] results in increased phosphorylation of NFKBIA protein] (PMID 29560022)
- iodopravadoline inhibits the reaction [peoniflorin inhibits the reaction [[Blood Glucose deficiency co-treated with Oxygen deficiency] results in increased phosphorylation of NFKBIA protein]] (PMID 29560022)
- iodopravadoline promotes the reaction [[Blood Glucose deficiency co-treated with Oxygen deficiency] results in increased phosphorylation of NFKBIA protein] (PMID 29560022)
- [[Oxygen deficiency co-treated with Blood Glucose deficiency] co-treated with [Oxygen co-treated with Blood Glucose]] results in decreased expression of NFKBIA protein (PMID 27064547)
- [Oxygen deficiency co-treated with Blood Glucose deficiency] results in increased sumoylation of NFKBIA protein (PMID 34174262)
- peoniflorin inhibits the reaction [[Blood Glucose deficiency co-treated with Oxygen deficiency] results in increased phosphorylation of NFKBIA protein] (PMID 29560022)
- Prasugrel Hydrochloride inhibits the reaction [[Oxygen deficiency co-treated with Blood Glucose deficiency] results in increased sumoylation of NFKBIA protein] (PMID 34174262)
- Resveratrol inhibits the reaction [[[Oxygen deficiency co-treated with Blood Glucose deficiency] co-treated with [Oxygen co-treated with Blood Glucose]] results in decreased expression of NFKBIA protein] (PMID 27064547)
- [Oxygen deficiency co-treated with Blood Glucose deficiency] results in increased expression of NKAP mRNA (PMID 30611788)
- Streptozocin promotes the reaction [[Oxygen deficiency co-treated with Blood Glucose deficiency] results in increased expression of NKAP mRNA] (PMID 30611788)
- [Oxygen deficiency co-treated with Blood Glucose deficiency co-treated with Particulate Matter] results in decreased expression of NLRC5 mRNA (PMID 33729688)
- [Oxygen deficiency co-treated with Blood Glucose deficiency co-treated with Particulate Matter] results in increased expression of NLRP12 mRNA (PMID 33729688)
- [dan-shen root extract co-treated with Andrographis paniculata extract] inhibits the reaction [[Oxygen deficiency co-treated with Blood Glucose deficiency co-treated with Particulate Matter] results in increased expression of NLRP3 mRNA] (PMID 33729688)
- [dan-shen root extract co-treated with Andrographis paniculata extract] inhibits the reaction [[Oxygen deficiency co-treated with Blood Glucose deficiency co-treated with Particulate Matter] results in increased expression of NLRP3 protein] (PMID 33729688)
- [Oxygen deficiency co-treated with Blood Glucose deficiency co-treated with Particulate Matter] results in increased expression of NLRP3 mRNA (PMID 33729688)
- [Oxygen deficiency co-treated with Blood Glucose deficiency co-treated with Particulate Matter] results in increased expression of NLRP3 protein (PMID 33729688)
- [Oxygen deficiency co-treated with Blood Glucose deficiency] results in increased expression of NLRP3 mRNA (PMID 26464617)
- [Oxygen deficiency co-treated with Blood Glucose deficiency] results in increased expression of NLRP3 protein (PMID 26464617)
- Resveratrol inhibits the reaction [[Oxygen deficiency co-treated with Blood Glucose deficiency] results in increased expression of NLRP3 mRNA] (PMID 26464617)
- Resveratrol inhibits the reaction [[Oxygen deficiency co-treated with Blood Glucose deficiency] results in increased expression of NLRP3 protein] (PMID 26464617)
- [Oxygen deficiency co-treated with Blood Glucose deficiency co-treated with Particulate Matter] results in increased expression of NOCT mRNA (PMID 33729688)
- [Oxygen deficiency co-treated with Blood Glucose deficiency co-treated with Particulate Matter] results in increased expression of NOP2 mRNA (PMID 33729688)
- [Blood Glucose deficiency co-treated with Oxygen deficiency] results in increased expression of NOS2 protein (PMID 29560022)
- cardamonin inhibits the reaction [[Oxygen deficiency co-treated with Blood Glucose deficiency] results in increased expression of NOS2 mRNA] (PMID 28966130)
- Ethanol promotes the reaction [[[Oxygen deficiency co-treated with Blood Glucose deficiency] co-treated with [Oxygen co-treated with Blood Glucose]] results in increased expression of NOS2 mRNA] (PMID 26747958)
- Ethanol promotes the reaction [[[Oxygen deficiency co-treated with Blood Glucose deficiency] co-treated with [Oxygen co-treated with Blood Glucose]] results in increased expression of NOS2 protein] (PMID 26747958)
- Hemin inhibits the reaction [[[[Oxygen deficiency co-treated with Blood Glucose deficiency] co-treated with [Oxygen co-treated with Blood Glucose]] co-treated with Ethanol] results in increased expression of NOS2 mRNA] (PMID 26747958)
- Hemin inhibits the reaction [[[[Oxygen deficiency co-treated with Blood Glucose deficiency] co-treated with [Oxygen co-treated with Blood Glucose]] co-treated with Ethanol] results in increased expression of NOS2 protein] (PMID 26747958)
- Hemin inhibits the reaction [[[Oxygen deficiency co-treated with Blood Glucose deficiency] co-treated with [Oxygen co-treated with Blood Glucose]] results in increased expression of NOS2 mRNA] (PMID 26747958)
- Hemin inhibits the reaction [[[Oxygen deficiency co-treated with Blood Glucose deficiency] co-treated with [Oxygen co-treated with Blood Glucose]] results in increased expression of NOS2 protein] (PMID 26747958)
- HU 308 inhibits the reaction [[Blood Glucose deficiency co-treated with Oxygen deficiency] results in increased expression of NOS2 protein] (PMID 29560022)
- iodopravadoline inhibits the reaction [peoniflorin inhibits the reaction [[Blood Glucose deficiency co-treated with Oxygen deficiency] results in increased expression of NOS2 protein]] (PMID 29560022)
- iodopravadoline promotes the reaction [[Blood Glucose deficiency co-treated with Oxygen deficiency] results in increased expression of NOS2 protein] (PMID 29560022)
- [[[[Oxygen deficiency co-treated with Blood Glucose deficiency] co-treated with [Oxygen co-treated with Blood Glucose]] co-treated with Ethanol] co-treated with zinc protoporphyrin] results in increased expression of NOS2 mRNA (PMID 26747958)
- [[[[Oxygen deficiency co-treated with Blood Glucose deficiency] co-treated with [Oxygen co-treated with Blood Glucose]] co-treated with Ethanol] co-treated with zinc protoporphyrin] results in increased expression of NOS2 protein (PMID 26747958)
- [[[Oxygen deficiency co-treated with Blood Glucose deficiency] co-treated with [Oxygen co-treated with Blood Glucose]] co-treated with Ethanol] results in increased expression of NOS2 mRNA (PMID 26747958)
- [[[Oxygen deficiency co-treated with Blood Glucose deficiency] co-treated with [Oxygen co-treated with Blood Glucose]] co-treated with Ethanol] results in increased expression of NOS2 protein (PMID 26747958)
- [[Oxygen deficiency co-treated with Blood Glucose deficiency] co-treated with [Oxygen co-treated with Blood Glucose]] results in increased expression of NOS2 mRNA (PMID 26747958)
- [[Oxygen deficiency co-treated with Blood Glucose deficiency] co-treated with [Oxygen co-treated with Blood Glucose]] results in increased expression of NOS2 protein (PMID 26747958)
- [Oxygen deficiency co-treated with Blood Glucose deficiency co-treated with Particulate Matter] results in increased expression of NOS2 mRNA (PMID 33729688)
- [Oxygen deficiency co-treated with Blood Glucose deficiency] results in increased expression of NOS2 mRNA (PMID 28966130)
- [Oxygen deficiency co-treated with Blood Glucose deficiency] results in increased expression of NOS2 protein (PMID 25214260)
- peoniflorin inhibits the reaction [[Blood Glucose deficiency co-treated with Oxygen deficiency] results in increased expression of NOS2 protein] (PMID 29560022)
- RSVA314 inhibits the reaction [[Oxygen deficiency co-treated with Blood Glucose deficiency] results in increased expression of NOS2 protein] (PMID 25214260)
- RSVA405 inhibits the reaction [[Oxygen deficiency co-treated with Blood Glucose deficiency] results in increased expression of NOS2 protein] (PMID 25214260)
- zinc protoporphyrin promotes the reaction [[[Oxygen deficiency co-treated with Blood Glucose deficiency] co-treated with [Oxygen co-treated with Blood Glucose]] results in increased expression of NOS2 mRNA] (PMID 26747958)
- zinc protoporphyrin promotes the reaction [[[Oxygen deficiency co-treated with Blood Glucose deficiency] co-treated with [Oxygen co-treated with Blood Glucose]] results in increased expression of NOS2 protein] (PMID 26747958)
- cardamonin inhibits the reaction [[Oxygen deficiency co-treated with Blood Glucose deficiency] results in decreased expression of NOS3 mRNA] (PMID 28966130)
- [Oxygen deficiency co-treated with Blood Glucose deficiency] results in decreased expression of NOS3 mRNA (PMID 28966130)
- [Oxygen deficiency co-treated with Blood Glucose deficiency co-treated with Particulate Matter] results in increased expression of NOTCH2 mRNA (PMID 33729688)
- [Oxygen deficiency co-treated with Blood Glucose deficiency co-treated with Particulate Matter] results in increased expression of NPAS2 mRNA (PMID 33729688)
- [Oxygen deficiency co-treated with Blood Glucose deficiency co-treated with Particulate Matter] results in increased expression of NPPA mRNA (PMID 33729688)
- [Oxygen deficiency co-treated with Blood Glucose deficiency co-treated with Particulate Matter] results in increased expression of NPPB mRNA (PMID 33729688)
- [Oxygen deficiency co-treated with Blood Glucose deficiency co-treated with Particulate Matter] results in increased expression of NPTX1 mRNA (PMID 33729688)
- diosmetin promotes the reaction [[Oxygen deficiency co-treated with Blood Glucose deficiency] results in increased expression of NQO1 protein] (PMID 35191607)
- [[Oxygen deficiency co-treated with Blood Glucose deficiency] co-treated with [Oxygen co-treated with Blood Glucose]] results in increased expression of NQO1 protein (PMID 34217758, 34351043)
- [Oxygen deficiency co-treated with Blood Glucose deficiency] results in increased expression of NQO1 protein (PMID 35191607)
- PHLDA3 protein inhibits the reaction [[[Oxygen deficiency co-treated with Blood Glucose deficiency] co-treated with [Oxygen co-treated with Blood Glucose]] results in increased expression of NQO1 protein] (PMID 34351043)
- [Oxygen deficiency co-treated with Blood Glucose deficiency co-treated with Particulate Matter] results in decreased expression of NR1D2 mRNA (PMID 33729688)
- [Oxygen deficiency co-treated with Blood Glucose deficiency co-treated with Particulate Matter] results in increased expression of NR4A3 mRNA (PMID 33729688)
- [Oxygen deficiency co-treated with Blood Glucose deficiency co-treated with Particulate Matter] results in increased expression of NR5A2 mRNA (PMID 33729688)
- [dan-shen root extract co-treated with Andrographis paniculata extract] inhibits the reaction [[Oxygen deficiency co-treated with Blood Glucose deficiency co-treated with Particulate Matter] results in decreased expression of NSD3 mRNA] (PMID 33729688)
- [Oxygen deficiency co-treated with Blood Glucose deficiency co-treated with Particulate Matter] results in decreased expression of NSD3 mRNA (PMID 33729688)
- [Oxygen deficiency co-treated with Blood Glucose deficiency co-treated with Particulate Matter] results in decreased expression of NUDT12 mRNA (PMID 33729688)
- [Oxygen deficiency co-treated with Blood Glucose deficiency co-treated with Particulate Matter] results in increased expression of NUDT6 mRNA (PMID 33729688)
- [dan-shen root extract co-treated with Andrographis paniculata extract] inhibits the reaction [[Oxygen deficiency co-treated with Blood Glucose deficiency co-treated with Particulate Matter] results in decreased expression of OAS1A mRNA] (PMID 33729688)
- [Oxygen deficiency co-treated with Blood Glucose deficiency co-treated with Particulate Matter] results in decreased expression of OAS1A mRNA (PMID 33729688)
- [dan-shen root extract co-treated with Andrographis paniculata extract] inhibits the reaction [[Oxygen deficiency co-treated with Blood Glucose deficiency co-treated with Particulate Matter] results in decreased expression of OAS1G mRNA] (PMID 33729688)
- [Oxygen deficiency co-treated with Blood Glucose deficiency co-treated with Particulate Matter] results in decreased expression of OAS1G mRNA (PMID 33729688)
- [dan-shen root extract co-treated with Andrographis paniculata extract] inhibits the reaction [[Oxygen deficiency co-treated with Blood Glucose deficiency co-treated with Particulate Matter] results in decreased expression of OAS1I mRNA] (PMID 33729688)
- [Oxygen deficiency co-treated with Blood Glucose deficiency co-treated with Particulate Matter] results in decreased expression of OAS1I mRNA (PMID 33729688)
- [dan-shen root extract co-treated with Andrographis paniculata extract] inhibits the reaction [[Oxygen deficiency co-treated with Blood Glucose deficiency co-treated with Particulate Matter] results in decreased expression of OAS2 mRNA] (PMID 33729688)
- [Oxygen deficiency co-treated with Blood Glucose deficiency co-treated with Particulate Matter] results in decreased expression of OAS2 mRNA (PMID 33729688)
- [dan-shen root extract co-treated with Andrographis paniculata extract] inhibits the reaction [[Oxygen deficiency co-treated with Blood Glucose deficiency co-treated with Particulate Matter] results in decreased expression of OASL mRNA] (PMID 33729688)
- [Oxygen deficiency co-treated with Blood Glucose deficiency co-treated with Particulate Matter] results in decreased expression of OASL mRNA (PMID 33729688)
- [dan-shen root extract co-treated with Andrographis paniculata extract] inhibits the reaction [[Oxygen deficiency co-treated with Blood Glucose deficiency co-treated with Particulate Matter] results in decreased expression of OASL2 mRNA] (PMID 33729688)
- [Oxygen deficiency co-treated with Blood Glucose deficiency co-treated with Particulate Matter] results in decreased expression of OASL2 mRNA (PMID 33729688)
- [Oxygen deficiency co-treated with Blood Glucose deficiency co-treated with Particulate Matter] results in decreased expression of OGN mRNA (PMID 33729688)
- [Oxygen deficiency co-treated with Blood Glucose deficiency co-treated with Particulate Matter] results in increased expression of OLR1 mRNA (PMID 33729688)
- [Oxygen deficiency co-treated with Blood Glucose deficiency co-treated with Particulate Matter] results in increased expression of OSCAR mRNA (PMID 33729688)
- [Oxygen deficiency co-treated with Blood Glucose deficiency co-treated with Particulate Matter] results in increased expression of OSM mRNA (PMID 33729688)
- [Oxygen deficiency co-treated with Blood Glucose deficiency co-treated with Particulate Matter] results in increased expression of PADI4 mRNA (PMID 33729688)
- [Oxygen deficiency co-treated with Blood Glucose deficiency co-treated with Particulate Matter] results in increased expression of PAK1IP1 mRNA (PMID 33729688)
- N-(oxo-5,6-dihydrophenanthridin-2-yl)-N,N-dimethylacetamide hydrochloride inhibits the reaction [[Oxygen deficiency co-treated with Blood Glucose deficiency] results in increased expression of PARP1 protein modified form] (PMID 25221900)
- [Oxygen deficiency co-treated with Blood Glucose deficiency] results in increased expression of PARP1 protein (PMID 29605020)
- [Oxygen deficiency co-treated with Blood Glucose deficiency] results in increased expression of PARP1 protein modified form (PMID 25221900, 29605020)
- [Oxygen deficiency co-treated with Blood Glucose deficiency co-treated with Particulate Matter] results in decreased expression of PARP10 mRNA (PMID 33729688)
- [Oxygen deficiency co-treated with Blood Glucose deficiency co-treated with Particulate Matter] results in decreased expression of PARP12 mRNA (PMID 33729688)
- [dan-shen root extract co-treated with Andrographis paniculata extract] inhibits the reaction [[Oxygen deficiency co-treated with Blood Glucose deficiency co-treated with Particulate Matter] results in decreased expression of PARP14 mRNA] (PMID 33729688)
- [Oxygen deficiency co-treated with Blood Glucose deficiency co-treated with Particulate Matter] results in decreased expression of PARP14 mRNA (PMID 33729688)
- [Oxygen deficiency co-treated with Blood Glucose deficiency co-treated with Particulate Matter] results in decreased expression of PARP9 mRNA (PMID 33729688)
- [dan-shen root extract co-treated with Andrographis paniculata extract] inhibits the reaction [[Oxygen deficiency co-treated with Blood Glucose deficiency co-treated with Particulate Matter] results in decreased expression of PARPBP mRNA] (PMID 33729688)
- [Oxygen deficiency co-treated with Blood Glucose deficiency co-treated with Particulate Matter] results in decreased expression of PARPBP mRNA (PMID 33729688)
- [dan-shen root extract co-treated with Andrographis paniculata extract] inhibits the reaction [[Oxygen deficiency co-treated with Blood Glucose deficiency co-treated with Particulate Matter] results in decreased expression of PBK mRNA] (PMID 33729688)
- [Oxygen deficiency co-treated with Blood Glucose deficiency co-treated with Particulate Matter] results in decreased expression of PBK mRNA (PMID 33729688)
- [dan-shen root extract co-treated with Andrographis paniculata extract] inhibits the reaction [[Oxygen deficiency co-treated with Blood Glucose deficiency co-treated with Particulate Matter] results in decreased expression of PCLAF mRNA] (PMID 33729688)
- [Oxygen deficiency co-treated with Blood Glucose deficiency co-treated with Particulate Matter] results in decreased expression of PCLAF mRNA (PMID 33729688)
- [Oxygen deficiency co-treated with Blood Glucose deficiency co-treated with Particulate Matter] results in increased expression of PCSK1 mRNA (PMID 33729688)
- [Oxygen deficiency co-treated with Blood Glucose deficiency co-treated with Particulate Matter] results in increased expression of PDPN mRNA (PMID 33729688)
- [Oxygen deficiency co-treated with Blood Glucose deficiency co-treated with Particulate Matter] results in decreased expression of PDPR mRNA (PMID 33729688)
- [Oxygen deficiency co-treated with Blood Glucose deficiency co-treated with Particulate Matter] results in decreased expression of PER2 mRNA (PMID 33729688)
- [dan-shen root extract co-treated with Andrographis paniculata extract] inhibits the reaction [[Oxygen deficiency co-treated with Blood Glucose deficiency co-treated with Particulate Matter] results in decreased expression of PER3 mRNA] (PMID 33729688)
- [Oxygen deficiency co-treated with Blood Glucose deficiency co-treated with Particulate Matter] results in decreased expression of PER3 mRNA (PMID 33729688)
- [Oxygen deficiency co-treated with Blood Glucose deficiency co-treated with Particulate Matter] results in decreased expression of PERM1 mRNA (PMID 33729688)
- [Oxygen deficiency co-treated with Blood Glucose deficiency co-treated with Particulate Matter] results in increased expression of PFKP mRNA (PMID 33729688)
- [Oxygen deficiency co-treated with Blood Glucose deficiency co-treated with Particulate Matter] results in increased expression of PGF mRNA (PMID 33729688)
- [Oxygen deficiency co-treated with Blood Glucose deficiency co-treated with Particulate Matter] results in increased expression of PGLYRP1 mRNA (PMID 33729688)
- [Oxygen deficiency co-treated with Blood Glucose deficiency co-treated with Particulate Matter] results in increased expression of PHF24 mRNA (PMID 33729688)
- [[Oxygen deficiency co-treated with Blood Glucose deficiency] co-treated with [Oxygen co-treated with Blood Glucose]] results in increased expression of PHLDA3 mRNA (PMID 34351043)
- [[Oxygen deficiency co-treated with Blood Glucose deficiency] co-treated with [Oxygen co-treated with Blood Glucose]] results in increased expression of PHLDA3 protein (PMID 34351043)
- PHLDA3 protein promotes the reaction [[[Oxygen deficiency co-treated with Blood Glucose deficiency] co-treated with [Oxygen co-treated with Blood Glucose]] results in increased expression of TNF protein] (PMID 34351043)
- [Oxygen deficiency co-treated with Blood Glucose deficiency co-treated with Particulate Matter] results in decreased expression of PI16 mRNA (PMID 33729688)
- [Oxygen deficiency co-treated with Blood Glucose deficiency co-treated with Particulate Matter] results in decreased expression of PIK3IP1 mRNA (PMID 33729688)
- [Blood Glucose deficiency co-treated with Oxygen deficiency] results in increased phosphorylation of PIK3R1 protein (PMID 29560022)
- HU 308 promotes the reaction [[Blood Glucose deficiency co-treated with Oxygen deficiency] results in increased phosphorylation of PIK3R1 protein] (PMID 29560022)
- iodopravadoline inhibits the reaction [peoniflorin promotes the reaction [[Blood Glucose deficiency co-treated with Oxygen deficiency] results in increased phosphorylation of PIK3R1 protein]] (PMID 29560022)
- [Oxygen deficiency co-treated with Blood Glucose deficiency co-treated with Particulate Matter] results in increased expression of PIK3R5 mRNA (PMID 33729688)
- [dan-shen root extract co-treated with Andrographis paniculata extract] inhibits the reaction [[Oxygen deficiency co-treated with Blood Glucose deficiency co-treated with Particulate Matter] results in decreased expression of PIMREG mRNA] (PMID 33729688)
- [Oxygen deficiency co-treated with Blood Glucose deficiency co-treated with Particulate Matter] results in decreased expression of PIMREG mRNA (PMID 33729688)
- [Oxygen deficiency co-treated with Blood Glucose deficiency] results in decreased expression of PINK1 protein (PMID 34078833)
- Remifentanil inhibits the reaction [[Oxygen deficiency co-treated with Blood Glucose deficiency] results in decreased expression of PINK1 protein] (PMID 34078833)
- [Oxygen deficiency co-treated with Blood Glucose deficiency co-treated with Particulate Matter] results in increased expression of PIRB mRNA (PMID 33729688)
- [dan-shen root extract co-treated with Andrographis paniculata extract] inhibits the reaction [[Oxygen deficiency co-treated with Blood Glucose deficiency co-treated with Particulate Matter] results in decreased expression of PIRT mRNA] (PMID 33729688)
- [Oxygen deficiency co-treated with Blood Glucose deficiency co-treated with Particulate Matter] results in decreased expression of PIRT mRNA (PMID 33729688)
- [Oxygen deficiency co-treated with Blood Glucose deficiency co-treated with Particulate Matter] results in increased expression of PLAU mRNA (PMID 33729688)
- [Oxygen deficiency co-treated with Blood Glucose deficiency co-treated with Particulate Matter] results in increased expression of PLAUR mRNA (PMID 33729688)
- [dan-shen root extract co-treated with Andrographis paniculata extract] inhibits the reaction [[Oxygen deficiency co-treated with Blood Glucose deficiency co-treated with Particulate Matter] results in decreased expression of PLK1 mRNA] (PMID 33729688)
- [Oxygen deficiency co-treated with Blood Glucose deficiency co-treated with Particulate Matter] results in decreased expression of PLK1 mRNA (PMID 33729688)
- [Oxygen deficiency co-treated with Blood Glucose deficiency co-treated with Particulate Matter] results in increased expression of PLK3 mRNA (PMID 33729688)
- [Oxygen deficiency co-treated with Blood Glucose deficiency co-treated with Particulate Matter] results in increased expression of PLVAP mRNA (PMID 33729688)
- [Oxygen deficiency co-treated with Blood Glucose deficiency co-treated with Particulate Matter] results in increased expression of PMAIP1 mRNA (PMID 33729688)
- [Oxygen deficiency co-treated with Blood Glucose deficiency co-treated with Particulate Matter] results in increased expression of PMEPA1 mRNA (PMID 33729688)
- [dan-shen root extract co-treated with Andrographis paniculata extract] inhibits the reaction [[Oxygen deficiency co-treated with Blood Glucose deficiency co-treated with Particulate Matter] results in decreased expression of PML mRNA] (PMID 33729688)
- [Oxygen deficiency co-treated with Blood Glucose deficiency co-treated with Particulate Matter] results in decreased expression of PML mRNA (PMID 33729688)
- [Oxygen deficiency co-treated with Blood Glucose deficiency co-treated with Particulate Matter] results in increased expression of POLR1G mRNA (PMID 33729688)
- [Oxygen deficiency co-treated with Blood Glucose deficiency co-treated with Particulate Matter] results in increased expression of POLR3G mRNA (PMID 33729688)
- [Oxygen deficiency co-treated with Blood Glucose deficiency co-treated with Particulate Matter] results in increased expression of PPAN mRNA (PMID 33729688)
- bisphenol A diglycidyl ether inhibits the reaction [Ursolic Acid inhibits the reaction [[Oxygen deficiency co-treated with Blood Glucose deficiency] results in decreased expression of PPARG protein]] (PMID 27274199)
- Mifepristone inhibits the reaction [[Oxygen deficiency co-treated with Blood Glucose deficiency] results in decreased expression of PPARG protein] (PMID 30229846)
- [Oxygen deficiency co-treated with Blood Glucose deficiency] results in decreased expression of PPARG protein (PMID 27274199, 30229846)
- Ursolic Acid inhibits the reaction [[Oxygen deficiency co-treated with Blood Glucose deficiency] results in decreased expression of PPARG protein] (PMID 27274199)
- [Oxygen deficiency co-treated with Blood Glucose deficiency] results in decreased expression of PPARGC1A mRNA (PMID 24898700)
- [Oxygen deficiency co-treated with Blood Glucose deficiency] results in decreased expression of PPARGC1A protein (PMID 24898700)
- Rosiglitazone inhibits the reaction [[Oxygen deficiency co-treated with Blood Glucose deficiency] results in decreased expression of PPARGC1A mRNA] (PMID 24898700)
- Rosiglitazone inhibits the reaction [[Oxygen deficiency co-treated with Blood Glucose deficiency] results in decreased expression of PPARGC1A protein] (PMID 24898700)
- [Oxygen deficiency co-treated with Blood Glucose deficiency co-treated with Particulate Matter] results in decreased expression of PPL mRNA (PMID 33729688)
- [Oxygen deficiency co-treated with Blood Glucose deficiency co-treated with Particulate Matter] results in decreased expression of PPP1R3A mRNA (PMID 33729688)
- [Oxygen deficiency co-treated with Blood Glucose deficiency co-treated with Particulate Matter] results in decreased expression of PPP2R3A mRNA (PMID 33729688)
- [Oxygen deficiency co-treated with Blood Glucose deficiency co-treated with Particulate Matter] results in increased expression of PRAM1 mRNA (PMID 33729688)
- [Oxygen deficiency co-treated with Blood Glucose deficiency co-treated with Particulate Matter] results in increased expression of PRELID3B mRNA (PMID 33729688)
- [Oxygen deficiency co-treated with Blood Glucose deficiency co-treated with Particulate Matter] results in increased expression of PRG4 mRNA (PMID 33729688)
- crocin promotes the reaction [Quercetin inhibits the reaction [Blood Glucose results in increased phosphorylation of PRKAB1 protein]] (PMID 33021114)
- Quercetin promotes the reaction [crocin inhibits the reaction [Blood Glucose results in increased phosphorylation of PRKAB1 protein]] (PMID 33021114)
- [Oxygen deficiency co-treated with Blood Glucose deficiency co-treated with Particulate Matter] results in decreased expression of PRKCE mRNA (PMID 33729688)
- [Oxygen deficiency co-treated with Blood Glucose deficiency co-treated with Particulate Matter] results in increased expression of PRND mRNA (PMID 33729688)
- [Oxygen deficiency co-treated with Blood Glucose deficiency co-treated with Particulate Matter] results in increased expression of PROCR mRNA (PMID 33729688)
- [Oxygen deficiency co-treated with Blood Glucose deficiency co-treated with Particulate Matter] results in increased expression of PRR5L mRNA (PMID 33729688)
